Category: T cell receptor delta locus at 14q11.2
Organism: Homo sapiens
Source: HGNC, mainclass

Members (6):
- TRDC, TRDD1, TRDJ1, TRDV1, TRDV2, TRDV3